Complex: RPD3L histone deacetylase complex
Organism: Schizosaccharomyces pombe 972h-
Complex Portal accession: CPX-9129
Also called: SIN3L complex

Histone deacetylase recruited to promoters in association with specific transcription factors where it acts as a promoter targeted regulator of transcription by deacetylating lysine residues on the N-terminal region of the core histones (H2A, H2B, H3 and H4). Potential additional components include laf1 (O13719) and laf2 (O74443).

Properties: Each Sin3 isoform (Pst1 and Pst3) interacts with a histone deacetylase molecule Clr6, and one WD40-containing protein Prw1, forming two lobes. These two lobes are bridged by two vertical coiled-coil domains from Sds3/Dep1 and Rxt2/Png2, respectively.

Gene Ontology: regulation of transcription by RNA polymerase II (GO:0006357); histone deacetylase activity (GO:0004407); Rpd3L complex (GO:0033698)

Components:
- prw1 (RbAp48-related WD40 repeat-containing protein prw1, UniProt O14021), 2 copies
- clr6 (Histone deacetylase clr6, UniProt O59702), 2 copies
- png2 (Chromatin modification-related protein png2, UniProt O74736), 1 copy
- pst3 (Paired amphipathic helix protein pst3, UniProt O74755), 1 copy
- rtx2 (Transcriptional regulatory protein rxt2, UniProt O94355), 1 copy
- rxt3 (Transcriptional regulatory protein rxt3, UniProt O94707), 1 copy
- pst1 (Paired amphipathic helix protein pst1, UniProt Q09750), 1 copy
- cti6 (Putative histone deacetylase complex subunit cti6, UniProt Q1MTR4)
- dep1 (Transcriptional regulatory protein dep1, UniProt Q9P7M1), 1 copy
- sds3 (Transcriptional regulatory protein sds3, UniProt Q9UTB6), 1 copy

EC: 3.5.1.98
Rhea reactions: RHEA:58196
PDB structures: 8I03
EMDB maps: EMD-35093
Evidence: physical interaction evidence used in manual assertion (ECO:0000353)
References: PMID 37076472